arachidonyl dopamine
Cricetulus griseus, Comparative Toxicogenomics Database, MeSH C474941

Effects on cell and tissue processes:
- 1-(6-((3-methoxyestra-1,3,5(10)-trien-17-yl)amino)hexyl)-1H-pyrrole-2,5-dione inhibits the reaction [arachidonyl dopamine affects cellular calcium ion homeostasis], in CHO Cells, Intracellular Space (PMID 26398720)
- arachidonyl dopamine affects cellular calcium ion homeostasis, in CHO Cells, Intracellular Space (PMID 26398720)
- Rimonabant inhibits the reaction [arachidonyl dopamine affects cellular calcium ion homeostasis], in CHO Cells, Intracellular Space (PMID 26398720)
- Thapsigargin inhibits the reaction [arachidonyl dopamine affects cellular calcium ion homeostasis], in CHO Cells, Intracellular Space (PMID 26398720)
